Automatic matches of the figure's words to Homo sapiens gene names (unchecked): TUBE1, KAT5, METTL8, ITFG1, TIPRL, MOAP1

Caption: In fungi, the bZIP TF family proteins are closely linked to various developmental and physiological processes. In A. nidulans, the bZIP TFs play important roles in secondary metabolism, sexual development, and stress responses (; ). In N. crassa, the bZIP TFs are involved in responses to amino acid starvation, sulfur sources, and the oxidative stress (; ; ). In A. fumigatus, the bZIP TFs regulate asexual development, gliotoxin production, sulphur assimilation, iron starvation, and virulence (; ; ). In F. graminearum, bZIP TF FgAp1 mediates the oxidative stress response and trichothecene biosynthesis but not virulence (), while F. oxysporum FoMeab is important for the nitrogen response pathway (). Here, our data show that bZIP proteins of M. oryzae including MoHac1, MoMetR, and MoMeaB, all have important regulatory functions governing various developmental processes of the fungus. Our previous studies demonstrated that the bZIP TFs MoAp1 and MoAtf1 regulate stress responses that are important for pathogenicity. In this study, we systemically searched for bZIP TFs and identified additional 19 proteins that contain the characteristic bZIP structures in their ORFs. We showed that these additional members of the bZIP gene family have important shared and distinct effects on infection-related morphogenesis and pathogenicity. A summarizing model for MoBZIPs function is presented in . Among them, MoHac1, MoMetR, and MoBzip10 are associated with vegetative growth, conidiation, and pathogenicity, similar to MoAp1 and MoAtf1. MoBzip1, MoBzip2, MoBzip3, and MoBzip11 are negative regulators of conidiation. In addition, MoMetR and MoBzip12 are required for conidial morphology, and MoBzip5 contributes to the appressorium formation. Moreover, MoHac1 plays an important role in the UPR via alternate splicing of its mRNA. MoMetR regulates methionine metabolism and loss of MoMETR results in methionine-deficient mutation. Finally, MoBzip10 participates in pathogenicity through the involvement in the generation of appressorium turgor pressure. Our findings revealed that most of the bZIP TFs have general roles during growth and development, which may be due to their conserved bZIP domains. However, the distinct phenotypes of these bZIP TFs suggested that they may also function via distinct pathways or mechanisms during normal or infection-related morphogenesis and development.
Paper: System-wide characterization of bZIP transcription factor proteins involved in infection-related morphogenesis of Magnaporthe oryzae. Wei Tang, et al. Environ Microbiol. ;17(4):1377-1396. PMC4362868, F11
Pathway figure: In fungi, the bZIP TF family proteins are closely linked to various developmental and physiological processes
